Molecular chaperone Hsp31 and glyoxalase 3 (hchA, PA1135); also called Aminopeptidase HchA, D-lactate dehydratase, Glyoxalase III, Holdase, Holding molecular chaperone

Organism: Pseudomonas aeruginosa PAO1
General function: protein refolding
Specific function: lyase activity

Metabolites
D-Lactic acid; Hydrogen ion; Phenylglyoxal; Pyruvaldehyde; Water

Gene Ontology
Function: lyase activity
Process: protein refolding